Pathway figure: Identification of molecular pathways that are altered by Atbf1 inactivation in mouse prostates
Paper: Deletion of Atbf1/Zfhx3 In Mouse Prostate Causes Neoplastic Lesions, Likely by Attenuation of Membrane and Secretory Proteins and Multiple Signaling Pathways. Xiaodong Sun, et al. Neoplasia. 2014 May;16(5):377-389. PMC4198693, F5
Candidate Homo sapiens genes, from OCR of the figure and alias matching: MCM10, ATP1A3, KLB, IKZF4, NR1H3, ZFHX3, LAMA3, SUSD4, FGF18, GAA, SERPINB1, RARRES1, ASNS, GGCT, MCOLN2, NCAPH, GPT2, SLC22A4, ENPEP, NR3C1, TACSTD2, EHF, AHR, ABHD2, ATF6, MAG

Caption: Identification of molecular pathways that are altered by Atbf1 inactivation in mouse prostates. Genes differentially expressed between Atbf1-positive and Atbf1–negative prostates, along with their expression levels, were imported to the Ingenuity Pathway Analysis (IPA) program to construct interacting pathways. The four networks with the smallest P values are shown. The intensity of the node color indicates the degree of upregulation (red) or downregulation (green) in Atbf1-null prostates. Solid and dashed lines indicate direct and indirect interactions respectively. Different shapes of the nodes, including square, circle, diamond, rectangles etc., represent functional classification of the genes.
